Curated chemical-gene interactions, Comparative Toxicogenomics Database (part 1 of 5)
Organism: Ovis aries

Interactions in context:
- [[Biotin co-treated with Pantothenic Acid co-treated with INS protein co-treated with Dexamethasone co-treated with the compound co-treated with Rosiglitazone] results in increased susceptibility to bisphenol A] which results in decreased expression of AAK1 mRNA (PMID 35504463)
- [[Biotin co-treated with Pantothenic Acid co-treated with INS protein co-treated with Dexamethasone co-treated with the compound co-treated with Rosiglitazone] results in increased susceptibility to bisphenol A] which results in decreased expression of ABCA3 mRNA (PMID 35504463)
- [[Biotin co-treated with Pantothenic Acid co-treated with INS protein co-treated with Dexamethasone co-treated with the compound co-treated with Rosiglitazone] results in increased susceptibility to bisphenol A] which results in increased expression of ABCA9 mRNA (PMID 35504463)
- [[Biotin co-treated with Pantothenic Acid co-treated with INS protein co-treated with Dexamethasone co-treated with the compound co-treated with Rosiglitazone] results in increased susceptibility to bisphenol A] which results in decreased expression of ABCC3 mRNA (PMID 35504463)
- [[Biotin co-treated with Pantothenic Acid co-treated with INS protein co-treated with Dexamethasone co-treated with the compound co-treated with Rosiglitazone] results in increased susceptibility to bisphenol A] which results in decreased expression of ABHD2 mRNA (PMID 35504463)
- [[Biotin co-treated with Pantothenic Acid co-treated with INS protein co-treated with Dexamethasone co-treated with the compound co-treated with Rosiglitazone] results in increased susceptibility to bisphenol A] which results in decreased expression of ABL2 mRNA (PMID 35504463)
- [[Biotin co-treated with Pantothenic Acid co-treated with INS protein co-treated with Dexamethasone co-treated with the compound co-treated with Rosiglitazone] results in increased susceptibility to bisphenol A] which results in decreased expression of ABLIM1 mRNA (PMID 35504463)
- [[Biotin co-treated with Pantothenic Acid co-treated with INS protein co-treated with Dexamethasone co-treated with the compound co-treated with Rosiglitazone] results in increased susceptibility to bisphenol A] which results in decreased expression of ABLIM3 mRNA (PMID 35504463)
- [[Biotin co-treated with Pantothenic Acid co-treated with INS protein co-treated with Dexamethasone co-treated with the compound co-treated with Rosiglitazone] results in increased susceptibility to bisphenol A] which results in decreased expression of ACP2 mRNA (PMID 35504463)
- [[Biotin co-treated with Pantothenic Acid co-treated with INS protein co-treated with Dexamethasone co-treated with the compound co-treated with Rosiglitazone] results in increased susceptibility to bisphenol A] which results in decreased expression of ACSM3 mRNA (PMID 35504463)
- [[Biotin co-treated with Pantothenic Acid co-treated with INS protein co-treated with Dexamethasone co-treated with the compound co-treated with Rosiglitazone] results in increased susceptibility to bisphenol A] which results in decreased expression of ACVR2B mRNA (PMID 35504463)
- [[Biotin co-treated with Pantothenic Acid co-treated with INS protein co-treated with Dexamethasone co-treated with the compound co-treated with Rosiglitazone] results in increased susceptibility to bisphenol A] which results in decreased expression of ADAM18 mRNA (PMID 35504463)
- [[Biotin co-treated with Pantothenic Acid co-treated with INS protein co-treated with Dexamethasone co-treated with the compound co-treated with Rosiglitazone] results in increased susceptibility to bisphenol A] which results in decreased expression of ADAMTS12 mRNA (PMID 35504463)
- [[Biotin co-treated with Pantothenic Acid co-treated with INS protein co-treated with Dexamethasone co-treated with the compound co-treated with Rosiglitazone] results in increased susceptibility to bisphenol A] which results in decreased expression of ADAMTS9 mRNA (PMID 35504463)
- [[Biotin co-treated with Pantothenic Acid co-treated with INS protein co-treated with Dexamethasone co-treated with the compound co-treated with Rosiglitazone] results in increased susceptibility to bisphenol A] which results in decreased expression of ADGRL1 mRNA (PMID 35504463)
- [[Biotin co-treated with Pantothenic Acid co-treated with INS protein co-treated with Dexamethasone co-treated with the compound co-treated with Rosiglitazone] results in increased susceptibility to bisphenol A] which results in decreased expression of ADGRL2 mRNA (PMID 35504463)
- [[Biotin co-treated with Pantothenic Acid co-treated with INS protein co-treated with Dexamethasone co-treated with the compound co-treated with Rosiglitazone] results in increased susceptibility to bisphenol A] which results in decreased expression of ADGRV1 mRNA (PMID 35504463)
- [[Biotin co-treated with Pantothenic Acid co-treated with INS protein co-treated with Dexamethasone co-treated with the compound co-treated with Rosiglitazone] results in increased susceptibility to bisphenol A] which results in increased expression of ADIG mRNA (PMID 35504463)
- [[Biotin co-treated with Pantothenic Acid co-treated with INS protein co-treated with Dexamethasone co-treated with the compound co-treated with Rosiglitazone] results in increased susceptibility to bisphenol A] which results in decreased expression of ADIRF mRNA (PMID 35504463)
- [[Biotin co-treated with Pantothenic Acid co-treated with INS protein co-treated with Dexamethasone co-treated with the compound co-treated with Rosiglitazone] results in increased susceptibility to bisphenol A] which results in decreased expression of ADPRH mRNA (PMID 35504463)
- [[Biotin co-treated with Pantothenic Acid co-treated with INS protein co-treated with Dexamethasone co-treated with the compound co-treated with Rosiglitazone] results in increased susceptibility to bisphenol A] which results in decreased expression of ADRA1A mRNA (PMID 35504463)
- [[Biotin co-treated with Pantothenic Acid co-treated with INS protein co-treated with Dexamethasone co-treated with the compound co-treated with Rosiglitazone] results in increased susceptibility to bisphenol A] which results in decreased expression of AFDN mRNA (PMID 35504463)
- [[Biotin co-treated with Pantothenic Acid co-treated with INS protein co-treated with Dexamethasone co-treated with the compound co-treated with Rosiglitazone] results in increased susceptibility to bisphenol A] which results in decreased expression of AFF2 mRNA (PMID 35504463)
- [[Biotin co-treated with Pantothenic Acid co-treated with INS protein co-treated with Dexamethasone co-treated with the compound co-treated with Rosiglitazone] results in increased susceptibility to bisphenol A] which results in decreased expression of AFP mRNA (PMID 35504463)
- [[Biotin co-treated with Pantothenic Acid co-treated with INS protein co-treated with Dexamethasone co-treated with the compound co-treated with Rosiglitazone] results in increased susceptibility to bisphenol A] which results in decreased expression of AGO3 mRNA (PMID 35504463)
- [[Biotin co-treated with Pantothenic Acid co-treated with INS protein co-treated with Dexamethasone co-treated with the compound co-treated with Rosiglitazone] results in increased susceptibility to bisphenol A] which results in decreased expression of AGO4 mRNA (PMID 35504463)
- [[Biotin co-treated with Pantothenic Acid co-treated with INS protein co-treated with Dexamethasone co-treated with the compound co-treated with Rosiglitazone] results in increased susceptibility to bisphenol A] which results in increased expression of AGPAT2 mRNA (PMID 35504463)
- [[Biotin co-treated with Pantothenic Acid co-treated with INS protein co-treated with Dexamethasone co-treated with the compound co-treated with Rosiglitazone] results in increased susceptibility to bisphenol A] which results in increased expression of AGTR2 mRNA (PMID 35504463)
- [[Biotin co-treated with Pantothenic Acid co-treated with INS protein co-treated with Dexamethasone co-treated with the compound co-treated with Rosiglitazone] results in increased susceptibility to bisphenol A] which results in decreased expression of AKAP12 mRNA (PMID 35504463)
- [[Biotin co-treated with Pantothenic Acid co-treated with INS protein co-treated with Dexamethasone co-treated with the compound co-treated with Rosiglitazone] results in increased susceptibility to bisphenol A] which results in decreased expression of AKT3 mRNA (PMID 35504463)
- [[Biotin co-treated with Pantothenic Acid co-treated with INS protein co-treated with Dexamethasone co-treated with the compound co-treated with Rosiglitazone] results in increased susceptibility to bisphenol A] which results in decreased expression of AMIGO2 mRNA (PMID 35504463)
- [[Biotin co-treated with Pantothenic Acid co-treated with INS protein co-treated with Dexamethasone co-treated with the compound co-treated with Rosiglitazone] results in increased susceptibility to bisphenol A] which results in decreased expression of ANK3 mRNA (PMID 35504463)
- [[Biotin co-treated with Pantothenic Acid co-treated with INS protein co-treated with Dexamethasone co-treated with the compound co-treated with Rosiglitazone] results in increased susceptibility to bisphenol A] which results in decreased expression of ANKRD12 mRNA (PMID 35504463)
- [[Biotin co-treated with Pantothenic Acid co-treated with INS protein co-treated with Dexamethasone co-treated with the compound co-treated with Rosiglitazone] results in increased susceptibility to bisphenol A] which results in decreased expression of ANKRD29 mRNA (PMID 35504463)
- [[Biotin co-treated with Pantothenic Acid co-treated with INS protein co-treated with Dexamethasone co-treated with the compound co-treated with Rosiglitazone] results in increased susceptibility to bisphenol A] which results in decreased expression of ANKRD44 mRNA (PMID 35504463)
- [[Biotin co-treated with Pantothenic Acid co-treated with INS protein co-treated with Dexamethasone co-treated with the compound co-treated with Rosiglitazone] results in increased susceptibility to bisphenol A] which results in decreased expression of ANKS4B mRNA (PMID 35504463)
- [[Biotin co-treated with Pantothenic Acid co-treated with INS protein co-treated with Dexamethasone co-treated with the compound co-treated with Rosiglitazone] results in increased susceptibility to bisphenol A] which results in decreased expression of APOA1 mRNA (PMID 35504463)
- [[Biotin co-treated with Pantothenic Acid co-treated with INS protein co-treated with Dexamethasone co-treated with the compound co-treated with Rosiglitazone] results in increased susceptibility to bisphenol A] which results in decreased expression of ARHGAP23 mRNA (PMID 35504463)
- [[Biotin co-treated with Pantothenic Acid co-treated with INS protein co-treated with Dexamethasone co-treated with the compound co-treated with Rosiglitazone] results in increased susceptibility to bisphenol A] which results in decreased expression of ARHGAP42 mRNA (PMID 35504463)
- [[Biotin co-treated with Pantothenic Acid co-treated with INS protein co-treated with Dexamethasone co-treated with the compound co-treated with Rosiglitazone] results in increased susceptibility to bisphenol A] which results in decreased expression of ARL4C mRNA (PMID 35504463)
- [[Biotin co-treated with Pantothenic Acid co-treated with INS protein co-treated with Dexamethasone co-treated with the compound co-treated with Rosiglitazone] results in increased susceptibility to bisphenol A] which results in decreased expression of ARRB1 mRNA (PMID 35504463)
- [[Biotin co-treated with Pantothenic Acid co-treated with INS protein co-treated with Dexamethasone co-treated with the compound co-treated with Rosiglitazone] results in increased susceptibility to bisphenol A] which results in decreased expression of ARRDC2 mRNA (PMID 35504463)
- [[Biotin co-treated with Pantothenic Acid co-treated with INS protein co-treated with Dexamethasone co-treated with the compound co-treated with Rosiglitazone] results in increased susceptibility to bisphenol A] which results in decreased expression of ASXL2 mRNA (PMID 35504463)
- [[Biotin co-treated with Pantothenic Acid co-treated with INS protein co-treated with Dexamethasone co-treated with the compound co-treated with Rosiglitazone] results in increased susceptibility to bisphenol A] which results in decreased expression of ASXL3 mRNA (PMID 35504463)
- [[Biotin co-treated with Pantothenic Acid co-treated with INS protein co-treated with Dexamethasone co-treated with the compound co-treated with Rosiglitazone] results in increased susceptibility to bisphenol A] which results in decreased expression of ATF7IP2 mRNA (PMID 35504463)
- [[Biotin co-treated with Pantothenic Acid co-treated with INS protein co-treated with Dexamethasone co-treated with the compound co-treated with Rosiglitazone] results in increased susceptibility to bisphenol A] which results in decreased expression of ATP10A mRNA (PMID 35504463)
- [[Biotin co-treated with Pantothenic Acid co-treated with INS protein co-treated with Dexamethasone co-treated with the compound co-treated with Rosiglitazone] results in increased susceptibility to bisphenol A] which results in decreased expression of ATP11A mRNA (PMID 35504463)
- [[Biotin co-treated with Pantothenic Acid co-treated with INS protein co-treated with Dexamethasone co-treated with the compound co-treated with Rosiglitazone] results in increased susceptibility to bisphenol A] which results in decreased expression of ATP12A mRNA (PMID 35504463)
- [[Biotin co-treated with Pantothenic Acid co-treated with INS protein co-treated with Dexamethasone co-treated with the compound co-treated with Rosiglitazone] results in increased susceptibility to bisphenol A] which results in decreased expression of ATP8B1 mRNA (PMID 35504463)
- [[Biotin co-treated with Pantothenic Acid co-treated with INS protein co-treated with Dexamethasone co-treated with the compound co-treated with Rosiglitazone] results in increased susceptibility to bisphenol A] which results in decreased expression of ATRNL1 mRNA (PMID 35504463)
- [[Biotin co-treated with Pantothenic Acid co-treated with INS protein co-treated with Dexamethasone co-treated with the compound co-treated with Rosiglitazone] results in increased susceptibility to bisphenol A] which results in decreased expression of ATXN1 mRNA (PMID 35504463)
- [[Biotin co-treated with Pantothenic Acid co-treated with INS protein co-treated with Dexamethasone co-treated with the compound co-treated with Rosiglitazone] results in increased susceptibility to bisphenol A] which results in increased expression of AVPI1 mRNA (PMID 35504463)
- [[Biotin co-treated with Pantothenic Acid co-treated with INS protein co-treated with Dexamethasone co-treated with the compound co-treated with Rosiglitazone] results in increased susceptibility to bisphenol A] which results in decreased expression of B3GNT5 mRNA (PMID 35504463)
- [[Biotin co-treated with Pantothenic Acid co-treated with INS protein co-treated with Dexamethasone co-treated with the compound co-treated with Rosiglitazone] results in increased susceptibility to bisphenol A] which results in decreased expression of BBX mRNA (PMID 35504463)
- [[Biotin co-treated with Pantothenic Acid co-treated with INS protein co-treated with Dexamethasone co-treated with the compound co-treated with Rosiglitazone] results in increased susceptibility to bisphenol A] which results in decreased expression of BCAT1 mRNA (PMID 35504463)
- [[Biotin co-treated with Pantothenic Acid co-treated with INS protein co-treated with Dexamethasone co-treated with the compound co-treated with Rosiglitazone] results in increased susceptibility to bisphenol A] which results in decreased expression of BCL7A mRNA (PMID 35504463)
- [[Biotin co-treated with Pantothenic Acid co-treated with INS protein co-treated with Dexamethasone co-treated with the compound co-treated with Rosiglitazone] results in increased susceptibility to bisphenol A] which results in decreased expression of BEND7 mRNA (PMID 35504463)
- [[Biotin co-treated with Pantothenic Acid co-treated with INS protein co-treated with Dexamethasone co-treated with the compound co-treated with Rosiglitazone] results in increased susceptibility to bisphenol A] which results in decreased expression of BHLHE40 mRNA (PMID 35504463)
- [[Biotin co-treated with Pantothenic Acid co-treated with INS protein co-treated with Dexamethasone co-treated with the compound co-treated with Rosiglitazone] results in increased susceptibility to bisphenol A] which results in decreased expression of BICD1 mRNA (PMID 35504463)
- [[Biotin co-treated with Pantothenic Acid co-treated with INS protein co-treated with Dexamethasone co-treated with the compound co-treated with Rosiglitazone] results in increased susceptibility to bisphenol A] which results in decreased expression of BMPR2 mRNA (PMID 35504463)
- [[Biotin co-treated with Pantothenic Acid co-treated with INS protein co-treated with Dexamethasone co-treated with the compound co-treated with Rosiglitazone] results in increased susceptibility to bisphenol A] which results in decreased expression of BNC2 mRNA (PMID 35504463)
- [[Biotin co-treated with Pantothenic Acid co-treated with INS protein co-treated with Dexamethasone co-treated with the compound co-treated with Rosiglitazone] results in increased susceptibility to bisphenol A] which results in decreased expression of BNIP3 mRNA (PMID 35504463)
- [[Biotin co-treated with Pantothenic Acid co-treated with INS protein co-treated with Dexamethasone co-treated with the compound co-treated with Rosiglitazone] results in increased susceptibility to bisphenol A] which results in decreased expression of BRAF mRNA (PMID 35504463)
- [[Biotin co-treated with Pantothenic Acid co-treated with INS protein co-treated with Dexamethasone co-treated with the compound co-treated with Rosiglitazone] results in increased susceptibility to bisphenol A] which results in decreased expression of BTBD3 mRNA (PMID 35504463)
- [[Biotin co-treated with Pantothenic Acid co-treated with INS protein co-treated with Dexamethasone co-treated with the compound co-treated with Rosiglitazone] results in increased susceptibility to bisphenol A] which results in decreased expression of C15H11ORF42 mRNA (PMID 35504463)
- [[Biotin co-treated with Pantothenic Acid co-treated with INS protein co-treated with Dexamethasone co-treated with the compound co-treated with Rosiglitazone] results in increased susceptibility to bisphenol A] which results in decreased expression of C1H21ORF91 mRNA (PMID 35504463)
- [[Biotin co-treated with Pantothenic Acid co-treated with INS protein co-treated with Dexamethasone co-treated with the compound co-treated with Rosiglitazone] results in increased susceptibility to bisphenol A] which results in decreased expression of CADM2 mRNA (PMID 35504463)
- [[Biotin co-treated with Pantothenic Acid co-treated with INS protein co-treated with Dexamethasone co-treated with the compound co-treated with Rosiglitazone] results in increased susceptibility to bisphenol A] which results in decreased expression of CAMTA1 mRNA (PMID 35504463)
- [[Biotin co-treated with Pantothenic Acid co-treated with INS protein co-treated with Dexamethasone co-treated with the compound co-treated with Rosiglitazone] results in increased susceptibility to bisphenol A] which results in decreased expression of CARD11 mRNA (PMID 35504463)
- [[Biotin co-treated with Pantothenic Acid co-treated with INS protein co-treated with Dexamethasone co-treated with the compound co-treated with Rosiglitazone] results in increased susceptibility to bisphenol A] which results in increased expression of CAV1 mRNA (PMID 35504463)
- [[Biotin co-treated with Pantothenic Acid co-treated with INS protein co-treated with Dexamethasone co-treated with the compound co-treated with Rosiglitazone] results in increased susceptibility to bisphenol A] which results in increased expression of CAV2 mRNA (PMID 35504463)
- [[Biotin co-treated with Pantothenic Acid co-treated with INS protein co-treated with Dexamethasone co-treated with the compound co-treated with Rosiglitazone] results in increased susceptibility to bisphenol A] which results in increased expression of CAVIN2 mRNA (PMID 35504463)
- [[Biotin co-treated with Pantothenic Acid co-treated with INS protein co-treated with Dexamethasone co-treated with the compound co-treated with Rosiglitazone] results in increased susceptibility to bisphenol A] which results in decreased expression of CBL mRNA (PMID 35504463)
- [[Biotin co-treated with Pantothenic Acid co-treated with INS protein co-treated with Dexamethasone co-treated with the compound co-treated with Rosiglitazone] results in increased susceptibility to bisphenol A] which results in decreased expression of CBLN2 mRNA (PMID 35504463)
- [[Biotin co-treated with Pantothenic Acid co-treated with INS protein co-treated with Dexamethasone co-treated with the compound co-treated with Rosiglitazone] results in increased susceptibility to bisphenol A] which results in decreased expression of CCDC30 mRNA (PMID 35504463)
- [[Biotin co-treated with Pantothenic Acid co-treated with INS protein co-treated with Dexamethasone co-treated with the compound co-treated with Rosiglitazone] results in increased susceptibility to bisphenol A] which results in increased expression of CCDC8 mRNA (PMID 35504463)
- [[Biotin co-treated with Pantothenic Acid co-treated with INS protein co-treated with Dexamethasone co-treated with the compound co-treated with Rosiglitazone] results in increased susceptibility to bisphenol A] which results in decreased expression of CCDC80 mRNA (PMID 35504463)
- [[Biotin co-treated with Pantothenic Acid co-treated with INS protein co-treated with Dexamethasone co-treated with the compound co-treated with Rosiglitazone] results in increased susceptibility to bisphenol A] which results in decreased expression of CCDC88C mRNA (PMID 35504463)
- [[Biotin co-treated with Pantothenic Acid co-treated with INS protein co-treated with Dexamethasone co-treated with the compound co-treated with Rosiglitazone] results in increased susceptibility to bisphenol A] which results in decreased expression of CD14 mRNA (PMID 35504463)
- [[Biotin co-treated with Pantothenic Acid co-treated with INS protein co-treated with Dexamethasone co-treated with the compound co-treated with Rosiglitazone] results in increased susceptibility to bisphenol A] which results in decreased expression of CD37 mRNA (PMID 35504463)
- [[Biotin co-treated with Pantothenic Acid co-treated with INS protein co-treated with Dexamethasone co-treated with the compound co-treated with Rosiglitazone] results in increased susceptibility to bisphenol A] which results in decreased expression of CD53 mRNA (PMID 35504463)
- [[Biotin co-treated with Pantothenic Acid co-treated with INS protein co-treated with Dexamethasone co-treated with the compound co-treated with Rosiglitazone] results in increased susceptibility to bisphenol A] which results in decreased expression of CD68 mRNA (PMID 35504463)
- [[Biotin co-treated with Pantothenic Acid co-treated with INS protein co-treated with Dexamethasone co-treated with the compound co-treated with Rosiglitazone] results in increased susceptibility to bisphenol A] which results in decreased expression of CDC42BPA mRNA (PMID 35504463)
- [[Biotin co-treated with Pantothenic Acid co-treated with INS protein co-treated with Dexamethasone co-treated with the compound co-treated with Rosiglitazone] results in increased susceptibility to bisphenol A] which results in decreased expression of CDH16 mRNA (PMID 35504463)
- [[Biotin co-treated with Pantothenic Acid co-treated with INS protein co-treated with Dexamethasone co-treated with the compound co-treated with Rosiglitazone] results in increased susceptibility to bisphenol A] which results in decreased expression of CDK6 mRNA (PMID 35504463)
- [[Biotin co-treated with Pantothenic Acid co-treated with INS protein co-treated with Dexamethasone co-treated with the compound co-treated with Rosiglitazone] results in increased susceptibility to bisphenol A] which results in decreased expression of CDKL2 mRNA (PMID 35504463)
- [[Biotin co-treated with Pantothenic Acid co-treated with INS protein co-treated with Dexamethasone co-treated with the compound co-treated with Rosiglitazone] results in increased susceptibility to bisphenol A] which results in decreased expression of CDKL5 mRNA (PMID 35504463)
- [[Biotin co-treated with Pantothenic Acid co-treated with INS protein co-treated with Dexamethasone co-treated with the compound co-treated with Rosiglitazone] results in increased susceptibility to bisphenol A] which results in decreased expression of CDYL2 mRNA (PMID 35504463)
- [[Biotin co-treated with Pantothenic Acid co-treated with INS protein co-treated with Dexamethasone co-treated with the compound co-treated with Rosiglitazone] results in increased susceptibility to bisphenol A] which results in decreased expression of CELSR2 mRNA (PMID 35504463)
- [[Biotin co-treated with Pantothenic Acid co-treated with INS protein co-treated with Dexamethasone co-treated with the compound co-treated with Rosiglitazone] results in increased susceptibility to bisphenol A] which results in decreased expression of CELSR3 mRNA (PMID 35504463)
- [[Biotin co-treated with Pantothenic Acid co-treated with INS protein co-treated with Dexamethasone co-treated with the compound co-treated with Rosiglitazone] results in increased susceptibility to bisphenol A] which results in decreased expression of CEP126 mRNA (PMID 35504463)
- [[Biotin co-treated with Pantothenic Acid co-treated with INS protein co-treated with Dexamethasone co-treated with the compound co-treated with Rosiglitazone] results in increased susceptibility to bisphenol A] which results in decreased expression of CEP85L mRNA (PMID 35504463)
- [[Biotin co-treated with Pantothenic Acid co-treated with INS protein co-treated with Dexamethasone co-treated with the compound co-treated with Rosiglitazone] results in increased susceptibility to bisphenol A] which results in increased expression of CFAP276 mRNA (PMID 35504463)
- [[Biotin co-treated with Pantothenic Acid co-treated with INS protein co-treated with Dexamethasone co-treated with the compound co-treated with Rosiglitazone] results in increased susceptibility to bisphenol A] which results in decreased expression of CHD7 mRNA (PMID 35504463)
- [[Biotin co-treated with Pantothenic Acid co-treated with INS protein co-treated with Dexamethasone co-treated with the compound co-treated with Rosiglitazone] results in increased susceptibility to bisphenol A] which results in decreased expression of CHI3L1 mRNA (PMID 35504463)
- [[Biotin co-treated with Pantothenic Acid co-treated with INS protein co-treated with Dexamethasone co-treated with the compound co-treated with Rosiglitazone] results in increased susceptibility to bisphenol A] which results in decreased expression of CHL1 mRNA (PMID 35504463)
- [[Biotin co-treated with Pantothenic Acid co-treated with INS protein co-treated with Dexamethasone co-treated with the compound co-treated with Rosiglitazone] results in increased susceptibility to bisphenol A] which results in decreased expression of CHN2 mRNA (PMID 35504463)
- [[Biotin co-treated with Pantothenic Acid co-treated with INS protein co-treated with Dexamethasone co-treated with the compound co-treated with Rosiglitazone] results in increased susceptibility to bisphenol A] which results in increased expression of CHPT1 mRNA (PMID 35504463)
- [[Biotin co-treated with Pantothenic Acid co-treated with INS protein co-treated with Dexamethasone co-treated with the compound co-treated with Rosiglitazone] results in increased susceptibility to bisphenol A] which results in increased expression of CHRDL1 mRNA (PMID 35504463)
- [[Biotin co-treated with Pantothenic Acid co-treated with INS protein co-treated with Dexamethasone co-treated with the compound co-treated with Rosiglitazone] results in increased susceptibility to bisphenol A] which results in increased expression of CHRNA5 mRNA (PMID 35504463)
- [[Biotin co-treated with Pantothenic Acid co-treated with INS protein co-treated with Dexamethasone co-treated with the compound co-treated with Rosiglitazone] results in increased susceptibility to bisphenol A] which results in decreased expression of CHST15 mRNA (PMID 35504463)
- [[Biotin co-treated with Pantothenic Acid co-treated with INS protein co-treated with Dexamethasone co-treated with the compound co-treated with Rosiglitazone] results in increased susceptibility to bisphenol A] which results in decreased expression of CIART mRNA (PMID 35504463)
- [[Biotin co-treated with Pantothenic Acid co-treated with INS protein co-treated with Dexamethasone co-treated with the compound co-treated with Rosiglitazone] results in increased susceptibility to bisphenol A] which results in decreased expression of CLMN mRNA (PMID 35504463)
- [[Biotin co-treated with Pantothenic Acid co-treated with INS protein co-treated with Dexamethasone co-treated with the compound co-treated with Rosiglitazone] results in increased susceptibility to bisphenol A] which results in decreased expression of CLOCK mRNA (PMID 35504463)
- [[Biotin co-treated with Pantothenic Acid co-treated with INS protein co-treated with Dexamethasone co-treated with the compound co-treated with Rosiglitazone] results in increased susceptibility to bisphenol A] which results in decreased expression of CNOT6L mRNA (PMID 35504463)
- [[Biotin co-treated with Pantothenic Acid co-treated with INS protein co-treated with Dexamethasone co-treated with the compound co-treated with Rosiglitazone] results in increased susceptibility to bisphenol A] which results in decreased expression of CNR1 mRNA (PMID 35504463)

Compound: 1-Methyl-3-isobutylxanthine (MeSH D015056)
